Organism: Pseudomonas aeruginosa PAO1
Location: Cytoplasmic Membrane
General function: transport
Specific function: transporter activity

Protein: probable permease of ABC transporter (PA4194)